# Retinal Mueller cells isomerohydrolase (gene RPE65C, UniProt A9C3R8, HMDBP13943); also called All-trans-retinyl ester 13-cis isomerohydrolase C, All-trans-retinylester 11-cis isomerohydrolase C, Lutein isomerase, Meso-zeaxanthin isomerase, Retinal pigment epithelium-specific 65 kDa protein homolog C, RPE56c

Organism: Danio rerio
EC: 3.1.1.64, 3.1.1.90, 5.3.3.22
Specific function: Catalyzes both 11-cis retinol and 13-cis retinol, 2 stereoisomeric forms of retinoic acid from all-trans-retinyl ester. Acts as an alternative isomerohydrolase in retinal Mueller cells by catalyzing formation of 11-cis retinol, to meet the high demand for the chromophore by cones (PubMed:21676174). Capable of catalyzing the isomerization of lutein to meso-zeaxanthin an eye-specific carotenoid (By similarity).
Domains: RPE65 (PF03055)

## Pathways
Retinol metabolism (map00830)

## Gene Ontology
Biological process: zeaxanthin biosynthetic process; retinoid metabolic process
Cellular component: membrane; plasma membrane; cytosol; endoplasmic reticulum membrane
Molecular function: metal ion binding; oxidoreductase activity, acting on single donors with incorporation of molecular oxygen, incorporation of two atoms of oxygen; all-trans-retinyl-ester hydrolase, 11-cis retinol forming activity; all-trans-retinyl-palmitate hydrolase, 11-cis retinol forming activity; retinol isomerase activity

## References
PMID 23594743, PMID 21676174